# Infection-induced acute encephalopathy
KEGG disease H02536
Category: Nervous system disease; Infectious disease

Infection-induced acute encephalopathy (IIAE) is a severe neurologic complication of an infection that usually occurs in children. It is characterized by a high-grade fever, often leading to coma, multiple-organ failure, brain edema, and high morbidity and mortality. The infections are usually viral, such as influenza, parainfluenza, and herpes simplex virus. It is possible that genetic factors play an important role in the aetiology of IIAE. For example, herpes simplex encephalitis (HSE) has been linked to defects in type I interferon production downstream of Toll-like receptor (TLR)3.

Genes
(IIAE1) UNC93B1 (unc-93B1 regulator of TLR signaling)
(IIAE2) TLR3 (toll like receptor 3)
(IIAE3) RANBP2 (RAN binding protein 2)
(IIAE4) CPT2 (carnitine palmitoyltransferase 2)
(IIAE5) TRAF3 (TNF receptor associated factor 3)
(IIAE6) TICAM1 (TIR domain containing adaptor molecule 1)
(IIAE7) IRF3 (interferon regulatory factor 3)
(IIAE8) TBK1 (TANK binding kinase 1)
(IIAE9) NUP214 (nucleoporin 214)
(IIAE10) SNORA31 (small nucleolar RNA, H/ACA box 31)
(IIAE11) DBR1 (debranching RNA lariats 1)
(IIAE12) RNH1 (ribonuclease/angiogenin inhibitor 1)

Pathogens
Human herpesvirus 1
Human herpesvirus 2
Influenza A virus
influenza B virus
Human parainfluenza virus 2

Pathways
Toll-like receptor signaling pathway (hsa04620)
NOD-like receptor signaling pathway (hsa04621)
Influenza A (hsa05164)
Herpes simplex virus 1 infection (hsa05168)
Necroptosis (hsa04217)

Networks
TLR signaling (nt06517)
RLR signaling (nt06519)
Necroptosis (nt06527)

Subgroups
Herpes simplex encephalitis (HSE)
Acute necrotizing encephalopathy (ADANE)

Classification
Human diseases in ICD-11 classification > 01 Certain infectious or parasitic diseases > Viral infections of the central nervous system > 1C80  Viral encephalitis, not elsewhere classified
Pathway-based classification of diseases > Cellular processes > nt06527  Necroptosis
Pathway-based classification of diseases > Immune system > nt06517  TLR signaling
Pathway-based classification of diseases > Immune system > nt06519  RLR signaling

Cross-references
ICD-11: 1C80
MeSH: D000069544
OMIM: 610551 613002 608033 614212 614849 614850 616532 617900 618426 619396 619441 620461

References
Casrouge A et al. Herpes simplex virus encephalitis in human UNC-93B deficiency. Science 314:308-12 (2006) doi:10.1126/science.1128346
Lafaille FG et al. Impaired intrinsic immunity to HSV-1 in human iPSC-derived TLR3-deficient CNS cells. Nature 491:769-73 (2012) doi:10.1038/nature11583
Neilson DE et al. Infection-triggered familial or recurrent cases of acute necrotizing encephalopathy caused by mutations in a component of the nuclear pore, RANBP2. Am J Hum Genet 84:44-51 (2009) doi:10.1016/j.ajhg.2008.12.009
Chen Y et al. Thermolabile phenotype of carnitine palmitoyltransferase II variations as a predisposing factor for influenza-associated encephalopathy. FEBS Lett 579:2040-4 (2005) doi:10.1016/j.febslet.2005.02.050
Mork N et al. Mutations in the TLR3 signaling pathway and beyond in adult patients with herpes simplex encephalitis. Genes Immun 16:552-66 (2015) doi:10.1038/gene.2015.46
Fichtman B et al. Pathogenic Variants in NUP214 Cause "Plugged" Nuclear Pore Channels and Acute Febrile Encephalopathy. Am J Hum Genet 105:48-64 (2019) PMID:31178128 [IIAE9]
Lafaille FG et al. Human SNORA31 variations impair cortical neuron-intrinsic immunity to HSV-1 and underlie herpes simplex encephalitis. Nat Med 25:1873-1884 (2019) PMID:31806906 [IIAE10]
Zhang SY et al. Inborn Errors of RNA Lariat Metabolism in Humans with Brainstem Viral Infection. Cell 172:952-965.e18 (2018) PMID:29474921 [IIAE11]
Hedberg-Oldfors C et al. Ribonuclease inhibitor 1 (RNH1) deficiency cause congenital cataracts and global developmental delay with infection-induced psychomotor regression and anemia. Eur J Hum Genet 31:887-894 (2023) PMID:36935417 [IIAE12]
